Organism: Mus musculus
Source: miRTarBase
Content: experimentally tested microRNA to target interactions; genes are those of the organism named

Weak evidence from HITS-CLIP聽, PMID 24038734 (1):
- Cd59a (CD59a antigen)

microRNA: hsa-miR-6836-3p
